RNA Polymerase II Transcription Termination

Organism: Homo sapiens
Source: Reactome R-HSA-73856; GO: termination of RNA polymerase II transcription (GO:0006369)

Part of: RNA Polymerase II Transcription

This section includes the cleavage of both polyadenylated and non-polyadenylated transcripts.
In the former case polyadenylation has to precede transcript cleavage, while in the latter case there is no polyadenylation.

Steps (the source gives no order):

Step 1. Cleavage of Intronless Pre-mRNA at 3'-end
The polypeptide catalyzing the hydrolysis of the phosphodiester bond remains to be identified. Cleavage produces a 3'-OH on the upstream fragment and a 5'-phosphate on the downstream fragment. At some unknown point after cleavage, the downstream fragment, CstF, CF I and CF II are thought to be released, whereas CPSF and poly(A) polymerase remain to carry out polyadenylation.
intronless pre-mRNA cleavage complex -> upstream mRNA fragment:CPSF:PAP:PABPN1 complex + CF I + downstream intronless mRNA fragment + CF II + CSTF heterotrimer
Location: nucleoplasm
Where:
  intronless pre-mRNA cleavage complex = complex of PAPOLA, CstF:CPSF:capped intronless pre-mRNA:CBC complex, CF I, PABPN1, CF II
  CstF:CPSF:capped intronless pre-mRNA:CBC complex = complex of CSTF heterotrimer, CPSF:capped intronless pre-mRNA:CBC complex
  CSTF heterotrimer = complex of CSTF3, CSTF2,CSTF2T, CSTF1
  CSTF2,CSTF2T = any of CSTF2, CSTF2T
  CPSF:capped intronless pre-mRNA:CBC complex = complex of capped intronless pre-mRNA:CBC complex, Cleavage and polyadenylation specificity factor
  capped intronless pre-mRNA:CBC complex = complex of NCBP2, NCBP1, Capped intronless pre-mRNA
  Cleavage and polyadenylation specificity factor = complex of WDR33, CPSF3, FIP1L1, CPSF1, SYMPK, CPSF4, CPSF2
  CF I = complex of CPSF6-1, NUDT21, CPSF7, CPSF6-2
  CF II = complex of CLP1, PCF11
  upstream mRNA fragment:CPSF:PAP:PABPN1 complex = complex of PAPOLA, PABPN1, upstream intronless mRNA fragment, NCBP2, Cleavage and polyadenylation specificity factor, NCBP1
PMID: 10371034
Follows, from another pathway: Binding of Cleavage factors and Poly(A)Polymerase to the CstF:CPSF:Pre-mRNA Complex (in Processing of Intronless Pre-mRNAs)
Leads on, in another pathway, to: Cleavage and polyadenylation of Intronless Pre-mRNA (in Processing of Intronless Pre-mRNAs)

Step 2. Cleavage of the 3'-end of Replication Dependent Histone Pre-mRNA
Processing is initiated once the SLBP (bound to the stem loop) and the U7 snRNP (bound to the HDE) are both loaded onto the pre-mRNA. The pre-mRNA HDE makes base-pairing contacts with the 5”² end of U7 snRNA. Binding of the U7 snRNP to the pre-mRNA is stabilized by interactions between a U7 snRNP protein, hZFP100 and SLBP. It should be noted that there must be other trans-acting factors, including the factor that catalyzes the cleavage reaction, which have yet to be defined. The cleavage occurs in the presence of EDTA as does the cleavage reaction in polyadenylation, it is likely that this reaction is catalyzed by a protein. There may well be additional proteins associated with the U7 snRNP, and since in some conditions in vitro processing occurs in the absence of SLBP, it is possible that all the other factors required for processing are associated with the active form of the U7 snRNP.
Capped Intronless Histone pre-mRNA:CBP80:CBP20:SLBP:ZFP100 Complex -> Mature Intronless transcript derived Histone mRNA:SLBP:CBP80:CBP20 + U7 snRNP:ZNF473
Location: nucleoplasm
Where:
  Capped Intronless Histone pre-mRNA:CBP80:CBP20:SLBP:ZFP100 Complex = complex of Capped Intronless Histone pre-mRNA:CBP80:CBP20:SLBP, U7 snRNP:ZNF473
  Capped Intronless Histone pre-mRNA:CBP80:CBP20:SLBP = complex of Capped Intronless Histone pre-mRNA:CBC complex, SLBP
  Capped Intronless Histone pre-mRNA:CBC complex = complex of Intronless Histone pre-mRNA, Cap Binding Complex (CBC)
  Cap Binding Complex (CBC) = complex of NCBP2, NCBP1
  U7 snRNP:ZNF473 = complex of U7 snRNP-specific Sm core complex, ZNF473
  U7 snRNP-specific Sm core complex = complex of LSM10, SNRPB, SNRPE, SNRPG, LSM11, SNRPD3, SNRPF, U7 snRNA
  Mature Intronless transcript derived Histone mRNA:SLBP:CBP80:CBP20 = complex of Mature Intronless transcript derived Histone mRNA, SLBP, NCBP2, NCBP1
PMID: 8479907
Follows, from another pathway: Recruitment of U7 snRNP:ZFP100 complex to the SLBP Bound Pre-mRNA (in SLBP Dependent Processing of Replication-Dependent Histone Pre-mRNAs)
Leads on, in another pathway, to: Docking of Mature Replication Dependent Histone mRNA with the NPC (in Transport of the SLBP Dependant Mature mRNA)

Step 3. Cleavage of the 3'-end of the Histone Pre-mRNA
Processing is initiated once the U7 snRNP is loaded onto the pre-mRNA. The pre-mRNA HDE makes base-pairing contacts with the 5”² end of U7 snRNA. Binding of the U7 snRNP to the pre-mRNA is stabilized by interactions between a U7 snRNP protein, hZFP100 and other trans-acting factors, including the factor that catalyzes the cleavage reaction, which have yet to be defined. The cleavage occurs in the presence of EDTA as does the cleavage reaction in polyadenylation, it is likely that this reaction is catalyzed by a protein. There may well be additional proteins associated with the U7 snRNP, since the in vitro processing occurs in the absence of SLBP, it is possible that all the other factors required for processing are associated with the active form of the U7 snRNP.
Capped Intronless Histone pre-mRNA:CBC:ZFP100 Complex -> U7 snRNP:ZNF473 + Mature intronless transcript derived Histone pre-mRNA:CBC complex
Location: nucleoplasm
Where:
  Capped Intronless Histone pre-mRNA:CBC:ZFP100 Complex = complex of Capped Intronless Histone pre-mRNA:CBC complex, U7 snRNP:ZNF473
  Mature intronless transcript derived Histone pre-mRNA:CBC complex = complex of Mature Intronless transcript derived Histone mRNA, Cap Binding Complex (CBC)
PMID: 8479907
Follows, from another pathway: Recruitment of U7 snRNP:ZFP100 complex to the Histone Pre-mRNA (in SLBP independent Processing of Histone Pre-mRNAs)
Leads on, in another pathway, to: Docking of Mature Histone mRNA complex:TAP at the NPC (in Transport of the SLBP independent Mature mRNA)

Participating genes (29): CLP1, CPSF1, CPSF2, CPSF3, CPSF4, CPSF6, CPSF7, CSTF1, CSTF2, CSTF2T, CSTF3, FIP1L1, LSM10, LSM11, NCBP1, NCBP2, NUDT21, PABPN1, PAPOLA, PCF11, SLBP, SNRPB, SNRPD3, SNRPE, SNRPF, SNRPG, SYMPK, WDR33, ZNF473